AHR-complex-ligand

Organism: Mus musculus castaneus
Modifications: 2,3,7,8-tetrachlorodibenzo-p-dioxin on Ahr

Subunits
Aryl hydrocarbon receptor (Ahr, UniProt Q8R4S6). Ligand-activated transcriptional activator. Binds to the XRE promoter region of genes it activates. Activates the expression of multiple phase I and II xenobiotic chemical metabolizing enzyme genes (such as the CYP1A1 gene). Mediates biochemical and toxic effects of halogenated aromatic hydrocarbons. Involved in cell-cycle regulation. Likely to play an important role in the development and maturation of many tissues. Regulates the circadian clock by inhibiting the basal and circadian expression of the core circadian component PER1. Inhibits PER1 by repressing the CLOCK-ARNTL/BMAL1 heterodimer mediated transcriptional activation of PER1 (By similarity). The heterodimer ARNT:AHR binds to core DNA sequence 5'-TGCGTG-3' within the dioxin response element (DRE) of target gene promoters and activates their transcription (By similarity).
Heat shock protein HSP 90-alpha (Hsp90aa1, UniProt P07901). Molecular chaperone that promotes the maturation, structural maintenance and proper regulation of specific target proteins involved for instance in cell cycle control and signal transduction. Undergoes a functional cycle that is linked to its ATPase activity which is essential for its chaperone activity. This cycle probably induces conformational changes in the client proteins, thereby causing their activation. Interacts dynamically with various co-chaperones that modulate its substrate recognition, ATPase cycle and chaperone function. Engages with a range of client protein classes via its interaction with various co-chaperone proteins or complexes, that act as adapters, simultaneously able to interact with the specific client and the central chaperone itself. Recruitment of ATP and co-chaperone followed by client protein forms a functional chaperone. After the completion of the chaperoning process, properly folded client protein and co-chaperone leave HSP90 in an ADP-bound partially open conformation and finally, ADP is released from HSP90 which acquires an open conformation for the next cycle. Apart from its chaperone activity, it also plays a role in the regulation of the transcription machinery. HSP90 and its co-chaperones modulate transcription at least at three different levels. In the first place, they alter the steady-state levels of certain transcription factors in response to various physiological cues. Second, they modulate the activity of certain epigenetic modifiers, such as histone deacetylases or DNA methyl transferases, and thereby respond to the change in the environment. Third, they participate in the eviction of histones from the promoter region of certain genes and thereby turn on gene expression. Binds bacterial lipopolysaccharide (LPS) and mediates LPS-induced inflammatory response, including TNF secretion by monocytes. Antagonizes STUB1-mediated inhibition of TGF-beta signaling via inhibition of STUB1-mediated SMAD3 ubiquitination and degradation.

Reactions it takes part in
Aryl hydrocarbon receptor + Heat shock protein HSP 90-alpha + 2,3,7,8-tetrachlorodibenzo-p-dioxin => AHR-complex-ligand
AHR-complex-ligand => Heat shock protein HSP 90-alpha + AHR-ligand